S-methyl N,N-diethylthiolcarbamate sulfoxide
Rattus norvegicus, Comparative Toxicogenomics Database, MeSH C073220

S-methyl N,N-diethylthiolcarbamate sulfoxide results in decreased activity of protein:
- Aldh1a1, Aldh1a7 (PMID 10998257)
